EC 1.1.1.27: L-lactate dehydrogenase (BRENDA) (part 3 of 11)
Reaction: (S)-lactate + NAD+ = pyruvate + NADH + H+
kcat in Plasmodium falciparum: turnover-numbers for mutant enzymes with enlarged loop [Hewitt 1997]; 0.33 s-1 for 4-methyl-2-oxopentanoate (wild-type enzyme) [Hewitt 1997]; 39.5 s-1 for phenylpyruvate (wild-type enzyme) [Hewitt 1997]; 180 s-1 for pyruvate (wild-type enzyme) [Hewitt 1997]; 65 s-1 for NAD+ (pH 9.2, 25°C) [Brown 2004]; 65 s-1 for (S)-lactate (pH 9.2, 25°C) [Brown 2004]; 148.3 s-1 for NADH (pH 7.5, 25°C) [Brown 2004]; 148.3 s-1 for pyruvate (pH 7.5, 25°C) [Brown 2004]; 250 s-1 for 3-acetylpyridine adenine dinucleotide (pH 9.2, 25°C) [Brown 2004]; 94 s-1 for pyruvate (pH 7.5) [Winter 2003]; 0.64 s-1 for 2-oxovalerate (pH 7.5) [Shoemark 2007]; 40 s-1 for NAD+ (pH 7.5) [Shoemark 2007]; 40 s-1 for L-lactate (pH 7.5) [Shoemark 2007]; 80 s-1 for 2-oxobutyrate (pH 7.5) [Shoemark 2007]; 96 s-1 for NADH (pH 7.5) [Shoemark 2007]; 96 s-1 for pyruvate (pH 7.5) [Shoemark 2007]
Specific activity in Plasmodium falciparum: 253 µmol/min/mg (reduction of pyruvate) [Brown 2004]; 453.8 µmol/min/mg [Berwal 2008]
Function in Plasmodium falciparum: physiological function (the parasite's ATP production is almost completely dependent on the glucose metabolism and the glycolytic pathway, that is absent in normal human host cells, overview. PfLDH plays the essential role in NAD+ regenration needed for the continuity of the glycolytic cycle) [Granchi 2010]
Expression in Plasmodium falciparum: up-regulated (the enzyme is induced at 37°C by 0.5 mM beta-D-thiogalactoside concentration being associated with inclusion bodies. By reducing cell growth temperature to 15°C and sopropyl beta-D-thiogalactoside concentration to 0.25 mM, it is possible to get approximately 82% of expressed protein in soluble form) [Berwal 2008]
Localisation in Plasmodium falciparum: the recombinant protein is exclusively associated with inclusion bodies [Berwal 2008]
Source tissue in Plasmodium falciparum: ring stage [Vivas 2005]; trophozoite [Vivas 2005]
Variants in Plasmodium falciparum: S163L (decrease in substrate inhibition, the Km value for pyruvate is increased substantially and the turnover number is 60% that of wild type) [Hewitt 1997]; N197D (1.15fold increase in activity, 2.7fold increase in kcat/Km ratio, 2fold increase in production titer for asymmetric synthesis of (S)-2-hydroxybutanoic acid) [Tian 2021]
Subunits in Plasmodium falciparum: Rossmann fold topology, structure comparison to the enzyme from Homo sapiens, PDB IDs 1i10 and 1ldg, differences occur mainly in the N-terminus, overview [Granchi 2010]
pH optimum in Plasmodium falciparum: 7.5 (assay at) [Shoemark 2007]
pI in Plasmodium falciparum: 6.5 [Brown 2004]
Thermal stability in Plasmodium falciparum: 40 °C (half-life of wild-type is 50.4 h, of mutant N197D is 77.9 h) [Tian 2021]
Crystal structure in Plasmodium falciparum: crystals the apo-form of PfLDH are ontained by hanging-drop method with 2-methyl-2,4-pentanediol as precipitant, crystallization of enzyme:naphthoic acid complexes with 2,6-naphthalenedicarboxalic acid, 2,6-naphthalene disulfonic acid or 3,7-dihydroxy naphthalene-2-carboxylic acid and 3,7-dihydroxy naphthalene-2-carboxylic acid plus NAD+ [Conners 2005]
Cloning in Plasmodium falciparum: expression in Escherichia coli [Brown 2004]; into pQE-30 Xa vector and expressed in Escherichia coli SG13009 cells [Berwal 2008]; the single gene encoding the enzyme is located on chromosome 13 [Granchi 2010]; gene pfldh, recombinant expression in Saccharomyces cerevisiae, the optimized engineered strain is used as host for L-lactic acid fermentation. Strain IBB10B05 incorporates a NADH-dependent pathway for oxidoreductive xylose assimilation within CEN.PK113-7D background and is additionally evolved for accelerated xylose-to-ethanol fermentation. The pfldh gene is placed in strain IBB10B05 at the pdc1 locus under control of the pdc1 promotor, and strain IBB14LA1_5 additionally has the pdc5 gene disrupted resulting in strain IBB14LA1. The Saccharomyces cerevisiae strain originally optimized for xylose-to-ethanol fermentation is useful to implement L-lactic acid production from glucose and xylose [Novy 2017]
Purification in Plasmodium falciparum: wild-type and enlarged loop mutants ELM1 and ELM2 [Hewitt 1997]; to homogeneity yielding 18 mg of protein/litre culture [Berwal 2008]
Application in Plasmodium falciparum: medicine (potential drug target for new antimalarials) [Brown 2004]; drug development (a selective lactate dehydrogenase inhibitor targeting the L-malate dehydrogenase function of Plasmodium falciparum and its corresponding tricarboxylic acid cycle provides an attractive therapeutic opportunity, in contrast to LDH targeting due to the functional similarity between human and parasite LDHs) [Wiwanitkit 2007]; drug development (parasite LDH is a target for antimalarial compounds owing to structural and functional differences from the human isozymes) [Shoemark 2007]; drug development (the parasite enzyme is a potential target for antimalarial drugs) [Granchi 2010]
Names used in Plasmodium falciparum: PfLDH [Vivas 2005, Novy 2017]; LDH [Wiwanitkit 2007, Shoemark 2007, Berwal 2008]; lactate dehydrogenase [Shoemark 2007, Berwal 2008, Granchi 2010]; L-lactate dehydrogenase [Novy 2017]; L-LDH [Novy 2017]

Protein in Bos taurus: studied in [Ishida 2005, Saad 2006, Kouassi 2007, Tokuhiro 2009, Granchi 2010]; calf [Atlante 2007]; LDHB (Q5E9B1) (L-lactate dehydrogenase B-chain) [Wang 2019]
Natural substrates and products in Bos taurus: (S)-lactate + NAD+ <=> pyruvate + NADH + H+ [Kouassi 2007]; (S)-lactate + NAD(P)+ <=> pyruvate + NAD(P)H + H+ (L-lactate transport and metabolism, regulation and localization of enzyme participating in the pathway, overview) [Atlante 2007]; L-lactate + NAD+ <=> pyruvate + NADH + H+ [Granchi 2010]
Substrates and products in Bos taurus: (S)-lactate + NAD+ -> pyruvate + NADH + H+ [Saad 2006]; (S)-lactate + NAD(P)+ <=> pyruvate + NAD(P)H + H+ [Atlante 2007]; pyruvate + NADH -> L-lactate + NAD+ (lactate yield is increased in the pyruvate decarboxylase 1/alcohol dehydrogenase 1 double mutant compared with that in the single pyruvate decarboxylase 1 mutant) [Tokuhiro 2009]
Cofactors in Bos taurus: NAD+ [Saad 2006, Atlante 2007, Granchi 2010]; beta-NAD+ [Kouassi 2007]; beta-NADH [Kouassi 2007]; NADH [Atlante 2007, Granchi 2010]; NADP+ [Atlante 2007]; NADPH [Atlante 2007]
Activators (+) in Bos taurus: ADP [Atlante 2007]
Inhibitors (-) in Bos taurus: methylmalonate [Saad 2006]; loss of LDH activity with increasing pressure and time treatment due to the combined effects of denaturation and aggregation, overview [Kouassi 2007]; oxamate (specific inhibitor of L-LDH) [Atlante 2007]; (abieta-8,11,13-trien-18-ylamino)(oxo)acetic acid [Granchi 2010]; (benzylamino)(oxo)acetic acid [Granchi 2010]; (heptylamino)(oxo)acetic acid [Granchi 2010]; (hexylamino)(oxo)acetic acid [Granchi 2010]; (nonylamino)(oxo)acetic acid [Granchi 2010]; ([2-cyano-4-[2-([5-hydroxy-2-[(4-methoxybenzyl)carbamoyl]-4-oxo-4H-chromen-8-yl]oxy)ethyl]phenyl]amino)(oxo)acetic acid [Granchi 2010]; ([4-[2-([5-hydroxy-2-[(4-methoxybenzyl)carbamoyl]-4-oxo-4H-chromen-8-yl]oxy)ethyl]-2-methoxyphenyl]amino)(oxo)acetic acid [Granchi 2010]; ([4-[2-([5-hydroxy-2-[(4-methoxybenzyl)carbamoyl]-4-oxo-4H-chromen-8-yl]oxy)ethyl]phenyl]amino)(oxo)acetic acid [Granchi 2010]; 8-(2-[4-[(carboxycarbonyl)amino]-3-methoxyphenyl]ethoxy)-5-hydroxy-4-oxo-4H-chromene-2-carboxylic acid [Granchi 2010]; 8-([4-[(carboxycarbonyl)amino]-3-methoxybenzyl]oxy)-5-hydroxy-4-oxo-4H-chromene-2-carboxylic acid [Granchi 2010]; amino(oxo)acetic acid [Granchi 2010]; oxo(pentadecylamino)acetic acid [Granchi 2010]; oxo(phenylamino)acetic acid [Granchi 2010]; oxo[(2-phenylethyl)amino]acetic acid [Granchi 2010]; oxo[(2-phenylpropyl)amino]acetic acid [Granchi 2010]; oxo[(3-phenylpropyl)amino]acetic acid [Granchi 2010]; oxo[(4-phenylbutan-2-yl)amino]acetic acid [Granchi 2010]; oxo[(4-phenylbutyl)amino]acetic acid [Granchi 2010]; oxo[(tetrahydrofuran-2-ylmethyl)amino]acetic acid [Granchi 2010]; oxo[[1-(5,6,7,8-tetrahydronaphthalen-1-yl)ethyl]amino]acetic acid [Granchi 2010]; [(2-ethylphenyl)(phenyl)amino](oxo)acetic acid [Granchi 2010]; [(2-methoxyethyl)amino](oxo)acetic acid [Granchi 2010]; [(3,3-diphenylpropyl)amino](oxo)acetic acid [Granchi 2010]; [(3-methoxypropyl)amino](oxo)acetic acid [Granchi 2010]; [(3-methylbutyl)amino](oxo)acetic acid [Granchi 2010]; [(3-methylphenyl)(phenyl)amino](oxo)acetic acid [Granchi 2010]; [(4-chlorobenzyl)amino](oxo)acetic acid [Granchi 2010]; [(4-methylbenzyl)amino](oxo)acetic acid [Granchi 2010]; [(furan-2-ylmethyl)(methyl)amino](oxo)acetic acid [Granchi 2010]; [(naphthalen-1-ylmethyl)amino](oxo)acetic acid [Granchi 2010]; [benzyl(methyl)amino](oxo)acetic acid [Granchi 2010]; [bis(2-methylpiperidin-1-yl)amino](oxo)acetic acid [Granchi 2010]; [bis(4-benzylpiperazin-1-yl)amino](oxo)acetic acid [Granchi 2010]; [bis(4-benzylpiperidin-1-yl)amino](oxo)acetic acid [Granchi 2010]
Inhibitors (-) in Bos taurus: [bis(4-phenylpiperazin-1-yl)amino](oxo)acetic acid [Granchi 2010]; [[2-(4-bromophenyl)ethyl]amino](oxo)acetic acid [Granchi 2010]
IC50 in Bos taurus: 0.0114 mM for ([4-[2-([5-hydroxy-2-[(4-methoxybenzyl)carbamoyl]-4-oxo-4H-chromen-8-yl]oxy)ethyl]-2-methoxyphenyl]amino)(oxo)acetic acid (pH not specified in the publication, temperature not specified in the publication) [Granchi 2010]; 0.02 mM for (abieta-8,11,13-trien-18-ylamino)(oxo)acetic acid (pH not specified in the publication, temperature not specified in the publication) [Granchi 2010]; 0.025 mM for [(2-methoxyethyl)amino](oxo)acetic acid (pH not specified in the publication, temperature not specified in the publication) [Granchi 2010]; 0.031 mM for [(3-methoxypropyl)amino](oxo)acetic acid (pH not specified in the publication, temperature not specified in the publication) [Granchi 2010]; 0.032 mM for [bis(4-phenylpiperazin-1-yl)amino](oxo)acetic acid (pH not specified in the publication, temperature not specified in the publication) [Granchi 2010]; 0.043 mM for [bis(2-methylpiperidin-1-yl)amino](oxo)acetic acid (pH not specified in the publication, temperature not specified in the publication) [Granchi 2010]; 0.046 mM for [bis(4-benzylpiperazin-1-yl)amino](oxo)acetic acid (pH not specified in the publication, temperature not specified in the publication) [Granchi 2010]; 0.059 mM for [bis(4-benzylpiperidin-1-yl)amino](oxo)acetic acid (pH not specified in the publication, temperature not specified in the publication) [Granchi 2010]; 0.088 mM for oxo[(4-phenylbutyl)amino]acetic acid (pH not specified in the publication, temperature not specified in the publication) [Granchi 2010]; 0.09 mM for [(3,3-diphenylpropyl)amino](oxo)acetic acid (pH not specified in the publication, temperature not specified in the publication) [Granchi 2010]; 0.107 mM for [(3-methylphenyl)(phenyl)amino](oxo)acetic acid (pH not specified in the publication, temperature not specified in the publication) [Granchi 2010]; 0.116 mM for amino(oxo)acetic acid (pH not specified in the publication, temperature not specified in the publication) [Granchi 2010]; 0.133 mM for (hexylamino)(oxo)acetic acid (pH not specified in the publication, temperature not specified in the publication) [Granchi 2010]; 0.15 mM for oxo(pentadecylamino)acetic acid (pH not specified in the publication, temperature not specified in the publication) [Granchi 2010]; 0.158 mM for [(2-ethylphenyl)(phenyl)amino](oxo)acetic acid (pH not specified in the publication, temperature not specified in the publication) [Granchi 2010]; 0.168 mM for [benzyl(methyl)amino](oxo)acetic acid (pH not specified in the publication, temperature not specified in the publication) [Granchi 2010]
IC50 in Bos taurus: 0.179 mM for ([2-cyano-4-[2-([5-hydroxy-2-[(4-methoxybenzyl)carbamoyl]-4-oxo-4H-chromen-8-yl]oxy)ethyl]phenyl]amino)(oxo)acetic acid (pH not specified in the publication, temperature not specified in the publication) [Granchi 2010]; 0.186 mM for [(furan-2-ylmethyl)(methyl)amino](oxo)acetic acid (pH not specified in the publication, temperature not specified in the publication) [Granchi 2010]; 0.187 mM for ([4-[2-([5-hydroxy-2-[(4-methoxybenzyl)carbamoyl]-4-oxo-4H-chromen-8-yl]oxy)ethyl]phenyl]amino)(oxo)acetic acid (pH not specified in the publication, temperature not specified in the publication) [Granchi 2010]; 0.2 mM for (heptylamino)(oxo)acetic acid (above, pH not specified in the publication, temperature not specified in the publication) [Granchi 2010]; 0.2 mM for [(naphthalen-1-ylmethyl)amino](oxo)acetic acid (above, pH not specified in the publication, temperature not specified in the publication) [Granchi 2010]; 0.2 mM for (nonylamino)(oxo)acetic acid (above, pH not specified in the publication, temperature not specified in the publication) [Granchi 2010]; 0.2 mM for [(3-methylbutyl)amino](oxo)acetic acid (above, pH not specified in the publication, temperature not specified in the publication) [Granchi 2010]; 0.2 mM for oxo[(tetrahydrofuran-2-ylmethyl)amino]acetic acid (above, pH not specified in the publication, temperature not specified in the publication) [Granchi 2010]; 0.2 mM for oxo[[1-(5,6,7,8-tetrahydronaphthalen-1-yl)ethyl]amino]acetic acid (above, pH not specified in the publication, temperature not specified in the publication) [Granchi 2010]; 0.2 mM for [[2-(4-bromophenyl)ethyl]amino](oxo)acetic acid (above, pH not specified in the publication, temperature not specified in the publication) [Granchi 2010]; 0.225 mM for 8-(2-[4-[(carboxycarbonyl)amino]-3-methoxyphenyl]ethoxy)-5-hydroxy-4-oxo-4H-chromene-2-carboxylic acid (pH not specified in the publication, temperature not specified in the publication) [Granchi 2010]; 0.232 mM for 8-([4-[(carboxycarbonyl)amino]-3-methoxybenzyl]oxy)-5-hydroxy-4-oxo-4H-chromene-2-carboxylic acid (pH not specified in the publication, temperature not specified in the publication) [Granchi 2010]
Specific activity in Bos taurus: 5.1 µmol/min/mg (single pyruvate decarboxylase 1 mutant strain T157) [Tokuhiro 2009]; 11.5 µmol/min/mg (pyruvate decarboxylase 1/alcohol dehydrogenase 1 mutant strain AF297C) [Tokuhiro 2009]
Expression in Bos taurus: down-regulated (L-leucine depletion decreases the proteins synthesis, and also decreases L-lactate dehydrogenase B chain mRNA expression in bovine mammary alveolar cells cells) [Wang 2019]
Localisation in Bos taurus: extracellular [Kouassi 2007]; mitochondrion (inner compartment, transport and metabolism of L-lactate, overview) [Atlante 2007]; immunohistochemic analysis of subcellular localization [Atlante 2007]
Source tissue in Bos taurus: brain [Saad 2006]; heart [Saad 2006, Granchi 2010]; liver [Saad 2006]; milk (fat-free milk, or 2% fat milk) [Kouassi 2007]; cerebellum [Atlante 2007]; commercial preparation [Atlante 2007]; granule cell (cerebellar) [Atlante 2007]; epithelial cell (isolated milk epithelial cell) [Wang 2019]
Subunits in Bos taurus: analysis of enzyme structure under high pressure conditions: even the lowest high pressure processing treatment of 206 MPa induces a reduction in LDH activity, and the course of reduction increases with high pressure processing treatment until complete inactivation at 482, 515, and 620 MPa. The structure of LDH shows gradual denaturation after exposure at 206 MPa for 6 min, leading to a random coil structure at both 515 and 620 MPa. The loss of LDH activity with increasing pressure and time treatment was due to the combined effects of denaturation and aggregation, structure analysis by far-ultraviolet circular dichroism spectroscopy and dynamic light scattetering [Kouassi 2007]
pH optimum in Bos taurus: 9.8 (assay at) [Kouassi 2007]; 7.6 (assay at) [Atlante 2007]
Temperature optimum in Bos taurus: 25 °C (assay at) [Kouassi 2007, Atlante 2007]
Cloning in Bos taurus: development of a recombinant yeast exhibiting efficient lactate production by substituting the coding region of PDC1 on chromosome XII for that of LDH through homologous recombination [Ishida 2005]; expressed in Saccharomyces cerevisiae replacing disrupted pyruvate decarboxylase 1 and alcohol dehydrogenase 1 [Tokuhiro 2009]
Application in Bos taurus: agriculture (L-leucine depletion decreases the proteins synthesis, and also decreases L-lactate dehydrogenase B chain mRNA expression in bovine mammary alveolar cells) [Wang 2019]
Names used in Bos taurus: LDH [Kouassi 2007]; L-LDH [Atlante 2007, Tokuhiro 2009]; mLDH [Atlante 2007]; lactate dehydrogenase [Granchi 2010]; LDHB [Wang 2019]

Protein in Lacticaseibacillus casei: studied in [Garvie 1980, Hensel 1977b, Viana 2005]; ATCC 393 [Gordon 1976]; ssp. casein [Hensel 1977a]; A0A2U9AUU1 [Li 2018]
Natural substrates and products in Lacticaseibacillus casei: pyruvate + NADH + H+ -> (S)-lactate + NAD+ (inactivation of the lshL does not abolish the production of L-lactate, but the lactate final concentration decreases about 25% compared to the wild-type, suggesting the presence of at least a second L-Ldh) [Viana 2005]
Substrates and products in Lacticaseibacillus casei: fructose 1,6-diphosphate activated enzymes are virtually nonreversible, enzymes which do not require fructose 1,6-diphosphate catalyze reversible reactions [Garvie 1980]; pyruvate + NADH + H+ -> (S)-lactate + NAD+ [Garvie 1980, Gordon 1976]; (S)-lactate + NAD+ <=> pyruvate + NADH + H+ (the maximal velocity of lactate oxidation is about 10% of pyruvate reduction) [Hensel 1977a]; pyruvate + NADH + H+ <=> (S)-lactate + NAD+ (the maximal velocity of lactate oxidation is only 10% of pyruvate reduction) [Hensel 1977a]; pyruvate + NADPH + H+ -> (S)-lactate + NADP+ (15% of the activity with NADH) [Hensel 1977a]; (S)-lactate + NAD+ <=> pyruvate + NADH + H+ [Hensel 1977b]; pyruvate + NADH + H+ <=> (S)-lactate + NAD+ [Hensel 1977b]; 2-oxobutanoate + NADH + H+ -> 2-hydroxybutanoate + NAD+ [Li 2018]; 4-hydroxyphenylpyruvate + NADH + H+ -> L-4-hydroxyphenyllactate + NAD+ [Li 2018]; benzoylformic acid + NADH + H+ -> ? + NAD+ [Li 2018]; oxaloacetate + NADH + H+ -> ? + NAD+ [Li 2018]; phenylpyruvate + NADH + H+ -> L-phenyllactate + NAD+ [Li 2018]; pyruvate + NADH + H+ -> L-lactate + NAD+ [Li 2018]
Cofactors in Lacticaseibacillus casei: NADH (coenzyme) [Garvie 1980, Gordon 1976, Hensel 1977a, Hensel 1977b]; NAD+ (coenzyme) [Hensel 1977a, Hensel 1977b]; NADPH (coenzyme) [Hensel 1977a]
Metals and ions in Lacticaseibacillus casei: Ca2+ (stimulation is as effective as with Mn2+, Co2+ and Cd2+) [Hensel 1977a]; Cd2+ (stimulation) [Hensel 1977a]; Co2+ (stimulation) [Hensel 1977a]; Mn2+ (stimulation) [Hensel 1977a]
Activators (+) in Lacticaseibacillus casei: fructose 1,6-diphosphate (L-lactate dehydrogenase form which is activated by fructose 1,6-diphosphate) [Garvie 1980, Gordon 1976, Hensel 1977a]; fructose 1,6-diphosphate (L-lactate dehydrogenase form which is not activated by fructose 1,6-diphosphate) [Garvie 1980]
Inhibitors (-) in Lacticaseibacillus casei: ADP [Garvie 1980, Gordon 1976]; ATP [Garvie 1980, Gordon 1976]; Cd2+ (at high concentration) [Garvie 1980]; Cu2+ (CuSO4) [Garvie 1980, Gordon 1976]; Hg2+ (HgCl2) [Garvie 1980, Gordon 1976]; iodoacetamide (slight) [Garvie 1980]; NAD+ [Garvie 1980, Gordon 1976]; p-hydroxymercuribenzoate [Garvie 1980, Gordon 1976, Hensel 1977b]; 6-phosphogluconate [Gordon 1976]; citrate/phosphate buffer (at pH 5.4) [Gordon 1976]; dihydroxyacetone phosphate [Gordon 1976]; GTP [Gordon 1976]; Sodium phosphate [Gordon 1976]; Tris/maleate buffer (at pH 5.4) [Gordon 1976]; Mn2+ (at low pH-values) [Hensel 1977a]; iodoacetate [Hensel 1977b]
KM in Lacticaseibacillus casei: 0.045 mM for NADH [Garvie 1980]; 0.01 mM for NADH (fructose 1,6-diphosphate has no effect) [Gordon 1976]; 1 mM for pyruvate (in presence of 0.02 mM fructose 1,6-diphosphate) [Gordon 1976]; influence of pH [Hensel 1977a]; 420 mM for (S)-lactate [Hensel 1977a]; 1.86 mM for phenylpyruvate (mutant Q88R, presence of D-fructose-1,6-diphosphate, pH 5.5, 30°C) [Li 2018]; 2.5-5 mM for phenylpyruvate (mutant I229A, presence of D-fructose-1,6-diphosphate, pH 5.5, 30°C) [Li 2018]; 3.5 mM for phenylpyruvate (wild-type, presence of D-fructose-1,6-diphosphate, pH 5.5, 30°C) [Li 2018]; 5.75 mM for phenylpyruvate (mutant I229A, pH 5.5, 30°C) [Li 2018]; 6.82 mM for phenylpyruvate (mutant Q88R, pH 5.5, 30°C) [Li 2018]; 8.23 mM for phenylpyruvate (wild-type, pH 5.5, 30°C) [Li 2018]
kcat in Lacticaseibacillus casei: 94.7 s-1 for phenylpyruvate (wild-type, pH 5.5, 30°C) [Li 2018]; 344.4 s-1 for phenylpyruvate (mutant I229A, pH 5.5, 30°C) [Li 2018]; 380.4 s-1 for phenylpyruvate (mutant Q88R, pH 5.5, 30°C) [Li 2018]; 1293 s-1 for phenylpyruvate (mutant I229A, presence of D-fructose-1,6-diphosphate, pH 5.5, 30°C) [Li 2018]; 6467 s-1 for phenylpyruvate (wild-type, presence of D-fructose-1,6-diphosphate, pH 5.5, 30°C) [Li 2018]; 17479 s-1 for phenylpyruvate (mutant Q88R, presence of D-fructose-1,6-diphosphate, pH 5.5, 30°C) [Li 2018]
kcat/KM in Lacticaseibacillus casei: 11.5 mM-1 s-1 for phenylpyruvate (wild-type, pH 5.5, 30°C) [Li 2018]; 55.8 mM-1 s-1 for phenylpyruvate (mutant Q88R, pH 5.5, 30°C) [Li 2018]; 59.9 mM-1 s-1 for phenylpyruvate (mutant I229A, pH 5.5, 30°C) [Li 2018]; 507 mM-1 s-1 for phenylpyruvate (mutant I229A, presence of D-fructose-1,6-diphosphate, pH 5.5, 30°C) [Li 2018]; 1848 mM-1 s-1 for phenylpyruvate (wild-type, presence of D-fructose-1,6-diphosphate, pH 5.5, 30°C) [Li 2018]; 9397 mM-1 s-1 for phenylpyruvate (mutant Q88R, presence of D-fructose-1,6-diphosphate, pH 5.5, 30°C) [Li 2018]
Specific activity in Lacticaseibacillus casei: 2292 µmol/min/mg [Gordon 1976]; 2320 µmol/min/mg [Hensel 1977a]; 15.5 µmol/min/mg (wild-type, substrate benzoylformic acid, pH 5.5, 30°C) [Li 2018]; 17.4 µmol/min/mg (wild-type, substrate 4-hydroxyphenylpyruvate, pH 5.5, 30°C) [Li 2018]; 25-40 µmol/min/mg (wild-type, substrate pyruvate, pH 5.5, 30°C) [Li 2018]; 66.7 µmol/min/mg (mutant T235G, substrate phenylpyruvate, pH 5.5, 30°C) [Li 2018]; 72.3 µmol/min/mg (wild-type, substrate phenylpyruvate, pH 5.5, 30°C) [Li 2018]; 168.4 µmol/min/mg (wild-type, substrate 2-oxobutanoate, pH 5.5, 30°C) [Li 2018]; 435.8 µmol/min/mg (mutant I229A, substrate phenylpyruvate, presence of D-fructose-1,6-diphosphate, pH 5.5, 30°C) [Li 2018]; 451.5 µmol/min/mg (mutant Q88R, substrate phenylpyruvate, pH 5.5, 30°C) [Li 2018]; 512.4 µmol/min/mg (mutant I229A, substrate phenylpyruvate, pH 5.5, 30°C) [Li 2018]; 671.2 µmol/min/mg (wild-type, substrate oxaloacetic acid, pH 5.5, 30°C) [Li 2018]; 680.3 µmol/min/mg (mutant T235G, substrate phenylpyruvate, presence of D-fructose-1,6-diphosphate, pH 5.5, 30°C) [Li 2018]; 798 µmol/min/mg (wild-type, substrate phenylpyruvate, presence of D-fructose-1,6-diphosphate, pH 5.5, 30°C) [Li 2018]; 4071 µmol/min/mg (mutant Q88R, substrate phenylpyruvate, presence of D-fructose-1,6-diphosphate, pH 5.5, 30°C) [Li 2018]
Variants in Lacticaseibacillus casei: I229A (30% decrease in Km value and 2.6fold increase in kcat value for phenylpyruvate) [Li 2018]; Q88R (17% decrease in Km value and 3fold increase in kcat value for phenylpyruvate) [Li 2018]; T235G (slight decrease in specific activity towards phenylpyruvate) [Li 2018]
Subunits in Lacticaseibacillus casei: tetramer (4 * 34000, SDS-PAGE) [Gordon 1976]; x * 36800, SDS-PAGE [Li 2018]
Molecular weight in Lacticaseibacillus casei: 34000 Da (4 * 34000, SDS-PAGE) [Gordon 1976]; 132000 Da (non-denaturing gel electrophoresis) [Gordon 1976]; 135000 Da (gel filtration) [Gordon 1976]
pH optimum in Lacticaseibacillus casei: 4.5 (reduction of pyruvate, with addition of fructose 1,6-diphosphate and Mn2+) [Garvie 1980]; 5.5 (reduction of pyruvate) [Garvie 1980]; 5.4 (sodium acetate buffer) [Gordon 1976]; 4.5 [Hensel 1977a]
Thermal stability in Lacticaseibacillus casei: 70 °C (3 min, complete inactivation) [Gordon 1976]; 60 °C (relatively stable) [Hensel 1977a]
Stability in Lacticaseibacillus casei: stable to dilution in the range 0.2-0.01 mg protein per ml [Hensel 1977a]; very stable during 70 h dialysis in acetate buffer pH 5.5, in imidazol buffer, pH 6.5, in phosphate buffer pH 6.5 with dithioerythritol and in Tris-HCl buffer pH 7.5 with Mn2+ and fructose 1,6-diphosphate [Hensel 1977a]
Purification in Lacticaseibacillus casei: fructose 1,6-diphosphate-activated enzyme form [Gordon 1976]
Names used in Lacticaseibacillus casei: L-LDH [Viana 2005]

References:
[Garvie 1980] Garvie, E.I. Bacterial lactate dehydrogenases (1980), Microbiol. Rev., 44, 106-139.
[Gordon 1976] Gordon, G.L.; Doelle, H.W. Purification, properties and immunological relationship of L (+)-lactate dehydrogenase from Lactobacillus casei (1976), Eur. J. Biochem., 67, 543-555.
[Hensel 1977a] Hensel, R.; Mayr, U.; Stetter, K.O.; Kandler, O. Comparative studies of lactic acid dehydrogenases in lactic acid bacteria. I. Purification and kinetics of the allosteric L-lactic acid dehydrogenase from Lactobacillus casei ssp. casei and Lactobacillus curvatus (1977), Arch. Microbiol., 112, 81-93.
[Hensel 1977b] Hensel, R.; Mayr, U.; Fujiki, H.; Kandler, O. Comparative studies of lactate dehydrogenases in lactic acid bacteria. Amino-acid composition of an active-site region and chemical properties of the L-lactate dehydrogenase of Lactobacillus casei, Lactobacillus curvatus, Lactobacillus plantarum, and Lactobacillus acidophilus (1977), Eur. J. Biochem., 80, 83-92.
[Hewitt 1997] Hewitt, C.O.; Sessions, R.B.; Dafforn, T.R.; Holbrook, J.J. Protein engineering tests of a homology model of Plasmodium falciparum lactate dehydrogenase (1997), Protein Eng., 10, 39-44.
[Brown 2004] Brown, W.M.; Yowell, C.A.; Hoard, A.; vander Jagt, T.A.; Hunsaker, L.A.; Deck, L.M.; Royer, R.E.; Piper, R.C.; Dame, J.B.; Makler, M.T.; vander Jagt, D.L. Comparative structural analysis and kinetic properties of lactate dehydrogenases from the four species of human Malarial parasites (2004), Biochemistry, 43, 6219-6229.
[Winter 2003] Winter, V.J.; Cameron, A.; Tranter, R.; Sessions, R.B.; Brady, R.L. Crystal structure of Plasmodium berghei lactate dehydrogenase indicates the unique structural differences of these enzymes are shared across the Plasmodium genus (2003), Mol. Biochem. Parasitol., 131, 1-10.
[Ishida 2005] Ishida, N.; Saitoh, S.; Tokuhiro, K.; Nagamori, E.; Matsuyama, T.; Kitamoto, K.; Takahashi, H. Efficient production of L-Lactic acid by metabolically engineered Saccharomyces cerevisiae with a genome-integrated L-lactate dehydrogenase gene (2005), Appl. Environ. Microbiol., 71, 1964-1970.
[Vivas 2005] Vivas, L.; Easton, A.; Kendrick, H.; Cameron, A.; Lavandera, J.L.; Barros, D.; de las Heras, F.G.; Brady, R.L.; Croft, S.L. Plasmodium falciparum: stage specific effects of a selective inhibitor of lactate dehydrogenase (2005), Exp. Parasitol., 111, 105-114.
[Conners 2005] Conners, R.; Schambach, F.; Read, J.; Cameron, A.; Sessions, R.B.; Vivas, L.; Easton, A.; Croft, S.L.; Brady, R.L. Mapping the binding site for gossypol-like inhibitors of Plasmodium falciparum lactate dehydrogenase (2005), Mol. Biochem. Parasitol., 142, 137-148.
[Saad 2006] Saad, L.O.; Mirandola, S.R.; Maciel, E.N.; Castilho, R.F. Lactate dehydrogenase activity is inhibited by methylmalonate in vitro (2006), Neurochem. Res., 31, 541-548.
[Viana 2005] Viana, R.; Yebra, M.J.; Galan, J.L.; Monedero, V.; Perez-Martinez, G. Pleiotropic effects of lactate dehydrogenase inactivation in Lactobacillus casei (2005), Res. Microbiol., 156, 641-649.
[Kouassi 2007] Kouassi, G.K.; Anantheswaran, R.C.; Knabel, S.J.; Floros, J.D. Effect of high-pressure processing on activity and structure of alkaline phosphatase and lactate dehydrogenase in buffer and milk (2007), J. Agric. Food Chem., 55, 9520-9529.
[Atlante 2007] Atlante, A.; de Bari, L.; Bobba, A.; Marra, E.; Passarella, S. Transport and metabolism of L-lactate occur in mitochondria from cerebellar granule cells and are modified in cells undergoing low potassium dependent apoptosis (2007), Biochim. Biophys. Acta, 1767, 1285-1299.
[Wiwanitkit 2007] Wiwanitkit, V. Plasmodium and host lactate dehydrogenase molecular function and biological pathways: implication for antimalarial drug discovery (2007), Chem. Biol. Drug Des., 69, 280-283.
[Shoemark 2007] Shoemark, D.K.; Cliff, M.J.; Sessions, R.B.; Clarke, A.R. Enzymatic properties of the lactate dehydrogenase enzyme from Plasmodium falciparum (2007), FEBS J., 274, 2738-2748.
[Tokuhiro 2009] Tokuhiro, K.; Ishida, N.; Nagamori, E.; Saitoh, S.; Onishi, T.; Kondo, A.; Takahashi, H. Double mutation of the PDC1 and ADH1 genes improves lactate production in the yeast Saccharomyces cerevisiae expressing the bovine lactate dehydrogenase gene (2009), Appl. Microbiol. Biotechnol., 82, 883-890.
[Berwal 2008] Berwal, R.; Gopalan, N.; Chandel, K.; Prasad, G.B.; Prakash, S. Plasmodium falciparum: enhanced soluble expression, purification and biochemical characterization of lactate dehydrogenase (2008), Exp. Parasitol., 120, 135-141.
[Granchi 2010] Granchi, C.; Bertini, S.; Macchia, M.; Minutolo, F. Inhibitors of lactate dehydrogenase isoforms and their therapeutic potentials (2010), Curr. Med. Chem., 17, 672-697.
[Novy 2017] Novy, V.; Brunner, B.; Mueller, G.; Nidetzky, B. Toward homolactic fermentation of glucose and xylose by engineered Saccharomyces cerevisiae harboring a kinetically efficient L-lactate dehydrogenase within pdc1-pdc5 deletion background (2017), Biotechnol. Bioeng., 114, 163-171.
[Wang 2019] Wang, T.; Jeon, S.; Jung, U.; Kim, M.; Lee, H. L-lactate dehydrogenase B chain associated with milk protein content in dairy cows (2019), Animals (Basel), 9, 442 .
[Tian 2021] Tian, L.; Zhou, J.; Lv, Q.; Liu, F.; Yang, T.; Zhang, X.; Xu, M.; Rao, Z. Rational engineering of the Plasmodium falciparum L-lactate dehydrogenase loop involved in catalytic proton transfer to improve chiral 2-hydroxybutyric acid production (2021), Int. J. Biol. Macromol., 179, 71-79 .
[Li 2018] Li, J.F.; Li, X.Q.; Liu, Y.; Yuan, F.J.; Zhang, T.; Wu, M.C.; Zhang, J.R. Directed modification of L-LcLDH1, an L-lactate dehydrogenase from Lactobacillus casei, to improve its specific activity and catalytic efficiency towards phenylpyruvic acid (2018), J. Biotechnol., 281, 193-198 .